Nid2: innate immunity interactions
Curated in InnateDB. Organism: Mus musculus.

- Eed physically associates with Nid2 (physical association). coimmunoprecipitation, stem cell, embryo, PMID 24457600